Physiome JSim model: Hodgkin_Huxley1952_0

MODEL NUMBER: 0155 MODEL NAME: Hodgkin_Huxley1952 SHORT DESCRIPTION: Hodgkin and Huxley (HH 1952d): Nerve action potential for squid giant axon. Quantitative model of time and voltage-dependent transmembrane currents for Na+, K+, and a leak current, Ileak. Centerpiece for Nobel prize. Hodgkin-Huxley Model DETAILED DESCRIPTION: The Hodgkin-Huxley model of membrane current is concerned with the flow of electric currents through the surface membrane of a nerve fiber. The total current is given by the first equation (see Equations) and consists of the capacity current,Cm, dV/dt, and an ionic current, split into three component currents carried by sodium ions (INa), potassium ions (IK) and other ions (Il). The ionic currents are written in terms of conductances, gNa, gK, and gbarl.
SHORTCOMINGS/GENERAL COMMENTS: - Specific inadequacies or next level steps
KEY WORDS: squid nerve action potential, ionic currents, sodium, potassium, voltage clamp, Nernst, neuron, Publication, Cell physiology, PMID2185861
REFERENCES: Hodgkin AL and Huxley AF. A quantitative description of membrane current and its application to conduction and excitation in nerve. J Physiol. 500-544, 1952d.
Cole KS and Moore JW. Potassium ion current in the squid giant axon: dynamic characteristic. Biophys J 1: 1-14, 1960.
Hille B. Ionic Channels of Excitable Membranes. Sunderland, MA: Sinauer, 2001.
Jack JJB, Noble D, and Tsien RW. Electric Current Flow in Excitable Cells. Oxford, England: Clarendon Press, 1975.
REVISION HISTORY: Original Author : JBB Date: 06/12/01 Revised by: BEJ Date:14nov11 : Update comment format Revised by: BEJ Date:28jun12 : Add keyword reproducible Revised by: BEJ Date:31jul13 : Update comments, formatting


Rules and equations
- alphan = msecm1 * {0.1 if V / Vnorm = -10; otherwise (V / Vnorm + 10) / (exp((V / Vnorm + 10) * 0.1) - 1) * 0.01}
- betan = msecm1 * exp(V / Vnorm * 0.0125) * 0.125
- alpham = msecm1 * {1 if V / Vnorm = -25; otherwise (V / Vnorm + 25) / (exp((V / Vnorm + 25) * 0.1) - 1) * 0.1}
- betam = msecm1 * exp(V / Vnorm * 0.0555556) * 4
- alphah = msecm1 * exp(V / Vnorm * 0.05) * 0.07
- betah = msecm1 * 1 / (exp((V / Vnorm + 30) * 0.1) + 1)
- gNa = gbarNa * m^3 * h
- gK = gbarK * n^4
- Iion = INa + IK + Il
- ninf = alphan / (alphan + betan)
- minf = alpham / (alpham + betam)
- hinf = alphah / (alphah + betah)
- taun = 1 / (alphan + betan)
- taum = 1 / (alpham + betam)
- tauh = 1 / (alphah + betah)
- phi = 3^((Temp - 6.3) * 0.1)
- d(VV)/dt = {(minusI * (-1) - INa - IK - Il) / Cm if clamp_0no_1yes = 0; otherwise 0}
- V = {VV if clamp_0no_1yes = 0; otherwise Vclamp}
- d(n)/dt = phi * (alphan * (1 - n) - betan * n)
- alphan0 = 1 / 1.71828 * 1 * 0.1
- d(m)/dt = phi * (alpham * (1 - m) - betam * m)
- alpham0 = 1 / 11.1825 * 1 * 2.5
- d(h)/dt = phi * (alphah * (1 - h) - betah * h)
- betah0 = 1 / 21.0855 * 1
- INa = gNa * (V - VNa)
- IK = gK * (V - VK)
- Il = gbar0 * (V - Vl)

Parameters
VV mV; Temp = 6.3; gbar0 = 0.3 mmho/cm^2; VK = 12 mV; betam0 = 4 msec^-1; alphah0 = 0.07 msec^-1; Vnorm = 1 mV; gbarNa = 120 mmho/cm^2; VNa = -115 mV; Vclamp mV; Vdepolar = -90 mV; msecm1 = 1 msec^-1
clamp_0no_1yes = 0; Vl = -10.613 mV; gbarK = 36 mmho/cm^2; minusI uA/cm^2; n; m; h; betan0 = 0.125 msec^-1; Cm = 1 uF/cm^2

Initial assignments
- VV = {Vdepolar if clamp_0no_1yes = 0; otherwise Vclamp}
- n = alphan0 / (alphan0 + betan0)
- m = alpham0 / (alpham0 + betam0)
- h = alphah0 / (alphah0 + betah0)